Predicted human protein complexes, hu.MAP 2.0, confidence level 5 of 5 (1 is the highest)

Complex 05241: NR2C2AP, N4BP1, SGCB, SGCZ, SP3
Complex 05242: SPINK2, DMAC2L, INSL5, CCL4, AMZ2
Complex 05243: MLST8, XPO7, MTOR
Complex 05244: PDS5A, RAD21, HMGB3, CDCA5, SMC1A, STAG2, STAG1, PDS5B, SMC1B, SMC3, WAPL
Complex 05245: TMEM184B, ATXN1L, CLASRP, SNIP1, WSB2
Complex 05246: ERLIN2, ERLIN1, RNF170, DUSP3
Complex 05247: CACNA1C, CCNYL1, CDK18, TTC29, CDK16, CILK1, CCNL2, CDK17, CCNY
Complex 05248: KIF21B, PTP4A1, CEP89, PMF1
Complex 05254: ALKBH2, ODAD3
Complex 05258: CASTOR2, CASTOR1
Complex 05261: GGNBP2, ALKBH6, ZNF331, FBXO38, ARB2A, LTBP4, CEP78, LRP4
Complex 05272: ASPDH, NLRP5, PFKP, UGP2, PFKL, RBKS
Complex 05275: NLRP11, HMCN1, AGL
Complex 05276: LIMK1, MIIP
Complex 05281: KIF21B, PTP4A1, PTP4A3, PTP4A2, CNNM2, CNNM4, CNNM1
Complex 05289: TM7SF3, SEZ6L2, PLXNA2, PLXNA1, GPLD1, TAFA4, MRC2, AVL9
Complex 05292: IAH1, UCK2, UCK1
Complex 05296: MTPN, PUDP, PGLS, ACP1
Complex 05297: EPB41L1, RPS6KA2, RPS6KA1, RPS6KA3, RABEPK, OBSL1, MISP
Complex 05299: KLHL40, KLHL41, CEP85L, ZNF106, ZNF81
Complex 05314: TIMM50, ZNF629, ZNF852, ZNF724
Complex 05317: PRR36, FBXW7, SNX8
Complex 05319: ZNF692, FBXO45, STAT1, STAT2, WARS2, IRF9, DPP9
Complex 05320: LOXL3, EDEM1, SP2
Complex 05326: CCDC51, PCDH18, PCDH20, LY6G6C, CDSN, YOD1
Complex 05331: MDFIC, CD4
Complex 05336: ABHD16A, STXBP2, ANKHD1, SCNN1D, HSBP1, STX11
Complex 05337: HAUS2, HAUS6, GP1BB, HAUS5, HAUS1, HAUS4, HAUS8, HAUS7, HAUS3, ALG11
Complex 05339: SERINC1, RABL3, EBP
Complex 05342: TMEM161A, SLC6A15, TMEM41B, UBE2G2, LPCAT1, AGPAT2, TRAM1, HACD2, GPAT4, GPAT3, TLCD1, AUP1, TEX2, EI24, CHP1
Complex 05346: PAXIP1, PPM1G, SIL1
Complex 05347: HSD17B10, ACSL5
Complex 05349: ANKRD54, DOCK5, ELMO2, ELMO1, DOCK3, DOCK4, DOCK1, ELMO3, AHI1, BTK
Complex 05350: TBC1D5, VPS26B
Complex 05352: TRMT2B, DUSP19, ALAS1, MOCS1, OXLD1
Complex 05355: AXIN1, AMER1, APC
Complex 05356: ZNF611, CACNG2, TRPV5, TUFT1, CREM, ATF1
Complex 05358: ATAD3A, TUBA1C, DNAJA2, ATP5MK, TUBB4B, DNAJA1, SLC7A5, TUBB4A, ATAD3B, ENDOG, NCSTN, TUBB6, TUBB3, EML6
Complex 05360: TRMT10C, CREBZF, VWA5A, KIF12, JRK
Complex 05366: MTHFD2L, MTHFD2, HDHD3